Organism: Homo sapiens

Receptors in cell-cell communication lists:
SLC16A12 (Monocarboxylate transporter 12): listed by MEBOCOST; metabolite transporter; PMID 23578822

Ligand: Creatine